Source: MetaCyc pathway diagram

Processes:
1. coenzyme A + H2O + cyclohexane-1-carboxylate + ATP => AMP + 2 phosphate + cyclohexane-1-carbonyl-CoA + H+
   catalysed by: AliA
2. cyclohexane-1-carbonyl-CoA + H+ + an oxidized electron-transfer flavoprotein => a reduced electron-transfer flavoprotein + cyclohex-1-ene-1-carbonyl-CoA
   catalysed by: AliB; cyclohexane-1-carbonyl-CoA dehydrogenase (needs or is activated by FAD) (inhibited by cyclohex-1-ene-1-carbonyl-CoA)

The pathway described above is: cyclohexane-1-carboxylate degradation (anaerobic)

Identifier: PWY-301
